an [AlmF glycyl-carrier protein] (cpd48583) in ModelSEED biochemistry

formula C14H26N3O8PR2S, charge 0; SMILES *[NH2+][C@@H](COP(=O)([O-])OCC(C)(C)[C@@H](O)C(=O)NCCC(=O)NCCS)C(*)=O

MetaCyc AlmF

Formed in:
- glycine-modified Kdo-lipid A (Vibrio cholerae serogroup O1 El Tor) + a glycyl-[AlmF glycyl-carrier protein] <=> H+ + diglycine-modified Kdo-lipid A (Vibrio cholerae serogroup O1 El Tor) + an [AlmF glycyl-carrier protein] (rxn57024)
- phospho-alpha-Kdo-lipid A (Vibrio cholerae serogroup O1 El Tor) + a glycyl-[AlmF glycyl-carrier protein] <=> glycine-modified Kdo-lipid A (Vibrio cholerae serogroup O1 El Tor) + an [AlmF glycyl-carrier protein] (rxn59977)
Consumed in:
- ATP + Glycine + an [AlmF glycyl-carrier protein] <=> PPi + AMP (rxn57850)